# Stage IV Skin Melanoma
Organism: Homo sapiens
Source: DisGeNet, disease

Members (7):
- ADAM10, ADAM12, ADAM18, ADAM28, ADAM29, ADAM33, ADAM7